TESK1 (Homo sapiens): relations recorded in Comparative Toxicogenomics Database
Gene-to-gene relations here were derived automatically, often by joining two papers through a shared chemical. They need not mean that one gene acts on the other.

TESK1 has its expression controlled by INS [PMID 28628672].
TESK1 is affected by 2-methylcholine [PMID 21179406]; 3-isobutyl-1-methyl-7H-xanthine [PMID 28628672]; 4,4'-sulfonyldiphenol [PMID 28628672]; 8-Br-cAMP [PMID 22079614]; FR900359 [PMID 37730182]; Lactic Acid [PMID 30851411]; Tanshinone I [PMID 15849732]; acrylamide [PMID 32763439]; benzene [PMID 19162166]; benzo[a]pyrene [PMID 27901495]; cobalt dichloride [PMID 19320972, 19376846]; cyclosporin A [PMID 20106945, 25562108]; dexamethasone [PMID 28628672]; diazinon [PMID 22964155]; doxorubicin [PMID 29803840]; indometacin [PMID 28628672]; menadione [PMID 20044591]; paracetamol [PMID 21420995, 29067470]; phenobarbital [PMID 19159669]; sunitinib [PMID 31533062]; testosterone [PMID 33359661]; theophylline [PMID 16083514]; urethane [PMID 28818685].